CCR1: innate immunity interactions
Curated in InnateDB. Organism: Homo sapiens.

- CCL16 (LEC) physically associates with CCR1 (physical association). unspecified method, PMID 11470772
- CCL16 physically associates with CCR1 (physical association). competition binding, PMID 11470772
- CCL26 physically associates with CCR1 (physical association). competition binding, precursor B cell, PMID 15039444
- CCR1 physically associates with PLP2 (physical association). coimmunoprecipitation, epithelial cell, embryonic kidney cell line, PMID 15474493
- CCR1 physically associates with PLP2 (physical association). two hybrid, fibroblast, kidney, PMID 15474493
- CREB3 (LZIP) physically associates with CCR1 (physical association). coimmunoprecipitation, epithelial cell, embryonic kidney cell line, PMID 15001559
- CREB3 (LZIP) physically associates with CCR1 (physical association). two hybrid, epithelial cell, embryonic kidney cell line, PMID 15001559
- GATA3 physically associates with the CCR1 gene (physical association). chromatin immunoprecipitation assay, T-helper 1 cell, peripheral blood, PMID 23232398
- GATA3 physically associates with the CCR1 gene (physical association). chromatin immunoprecipitation assay, T-helper 2 cell, peripheral blood, PMID 23232398
- TBX21 (T-bet) physically associates with the CCR1 gene (physical association). chromatin immunoprecipitation assay, T-helper 1 cell, peripheral blood, PMID 23232398